Reaction: 5-O-methyl-myo-inositol:NAD+ oxidoreductase
KEGG reaction R03497

Equation:
5-O-Methyl-myo-inositol + NAD+ <=> 2D-5-O-Methyl-2,3,5/4,6-pentahydroxycyclohexanone + NADH + H+

Compounds:
  NAD+ (C00003, C21H28N7O14P2)
  NADH (C00004, C21H29N7O14P2)
  H+ (C00080, H)
  2D-5-O-Methyl-2,3,5/4,6-pentahydroxycyclohexanone (C01295, C7H12O6)
  5-O-Methyl-myo-inositol (C03365, C7H14O6)

Substrate-product pairs:
  NAD+ / NADH (RC00001)
  2D-5-O-Methyl-2,3,5/4,6-pentahydroxycyclohexanone / 5-O-Methyl-myo-inositol (RC00182)

Enzymes:
  sequoyitol dehydrogenase (EC 1.1.1.143)

Cross-references:
  RHEA: 11303
